MNXR180743: 1-octadec-11-enoyl-sn-glycerol 3-phosphate O-acyltransferase (n-C16:0) (CoA substrate)

Reaction: hexadecanoyl-CoA (MNXM1106160) + 1-octadec-11-enoyl-sn-glycerol 3-phosphate (MNXM732146) = 1-(11Z)-octadecenoyl,2-hexadecanoyl-sn-glycerol 3-phosphate (MNXM145696) + CoA (MNXM727276)
Not balanced or not checked.
Compounds:
- hexadecanoyl-CoA (MNXM1106160; chebi:57379), C37H62N7O17P3S, charge -4, SMILES CCCCCCCCCCCCCCCC(=O)SCCNC(=O)CCNC(=O)[C@H](O)C(C)(C)COP(=O)([O-])OP(=O)([O-])OC[C@H]1O[C@@H](N2C=NC3=C2N=CN=C3N)[C@H](O)[C@@H]1OP(=O)([O-])[O-]
- 1-octadec-11-enoyl-sn-glycerol 3-phosphate (MNXM732146; seedM:cpd15328)
- 1-(11Z)-octadecenoyl,2-hexadecanoyl-sn-glycerol 3-phosphate (MNXM145696; biggM:pa18111Z160)
- CoA (MNXM727276; chebi:57287), C21H32N7O16P3S, charge -4, SMILES CC(C)(COP(=O)([O-])OP(=O)([O-])OC[C@H]1O[C@@H](N2C=NC3=C2N=CN=C3N)[C@H](O)[C@@H]1OP(=O)([O-])[O-])[C@@H](O)C(=O)NCCC(=O)NCCS

The same reaction in each source database:
- ModelSEED rxn34859 (1-octadec-11-enoyl-sn-glycerol 3-phosphate O-acyltransferase (n-C16:0) (CoA substrate); R_AGPATCOA18111Z160): Palmitoyl-CoA + 1-octadec-11-enoyl-sn-glycerol 3-phosphate = CoA + 1-(11Z)-octadecenoyl,2-hexadecanoyl-sn-glycerol 3-phosphate
